Caption: In the event of cellular injury, a mitochondrion can signal cell death pathways for destruction of the whole cell. 1) Apoptosis (orange pathway) is initiated due to excessive Ca2+ and ROS levels. Bcl-2 is inhibited by BH3-only proteins, allowing Bax and Bak to interact, which induces MPTP opening for Ca2+ and cyto c release into the cytosol. These proapoptotic factors further propel the process until the cell collapses in an organized manner. 2) Necrosis (dark red pathway) results from ATP depletion and enhanced Ca2+ and ROS accrual. This leads to the loss of ΔΨ and eventual unplanned rupture of the cell.
Paper: From a Cell’s Viewpoint: Targeting Mitochondria in Alzheimer’s disease. Emily Ann Carlson, et al. Drug Discov Today Ther Strateg. ;10(2):e91-e98. PMC4280837, F2
Pathway figure: From a Cell’s Viewpoint: Targeting Mitochondria in Alzheimer’s disease
